MNXR110863: L-aspartate:NAD+ oxidoreductase (deaminating)

Reaction: NADH + H(+) + oxaloacetate + NH4(+) = L-aspartate + NAD(+) + H2O
Mass and charge balanced.
EC numbers: 1.4.1.21 (aspartate dehydrogenase)

The same reaction in each source database:
- KEGG R07164 (L-aspartate:NAD+ oxidoreductase (deaminating)): L-Aspartate + H2O + NAD+ <=> Oxaloacetate + Ammonia + NADH + H+
- Rhea 11788: L-aspartate + NAD(+) + H2O = oxaloacetate + NH4(+) + NADH + H(+)
- SABIO-RK 7742: NAD+ + H2O + L-Aspartate = NADH + H+ + NH3 + Oxaloacetate
- ModelSEED rxn04952 (L-aspartate:NAD+ oxidoreductase (deaminating); L-aspartate:NAD(P)+ oxidoreductase (deaminating); NAD-dependent aspartate dehydrogenase; NADH2-dependent aspartate dehydrogenase; NADP+-dependent aspartate dehydrogenase; R07164; aspartate dehydrogenase): H2O + NAD + L-Aspartate = NADH + NH3 + Oxaloacetate + H+
